MNXR179679: R_Bc32

Reaction: diphosphate + dGTP_biomass = dGTP
Not balanced or not checked.
Compounds:
- diphosphate (MNXM11; chebi:33019), HO7P2, charge -3, SMILES [H]OP(=O)([O-])OP(=O)([O-])[O-]
- dGTP_biomass (MNXM507752; seedM:cpd29832)
- dGTP (MNXM344; chebi:61429), C10H12N5O13P3, charge -4, SMILES NC1=NC2=C(N=CN2[C@H]2C[C@H](O)[C@@H](COP(=O)([O-])OP(=O)([O-])OP(=O)([O-])[O-])O2)C(=O)N1

The same reaction in each source database:
- ModelSEED rxn31139 (R_Bc32): dGTP = PPi + dGTP_biomass
